Organism: Homo sapiens

Steps, following the curated links (steps without a link are placed after those that make their inputs):

1. Oxidation/reduction
Arachidonic acid + O2 → 5-HPETE
Compartment: cell
Catalyst: ALOX5
Where:
  5-HPETE = 5(S)-HPETE
Followed by: step 2

2. Oxidation/reduction
5-HPETE → H2O + Leucotriene A4
Compartment: cell
Catalyst: ALOX5
Where:
  Leucotriene A4 = leukotriene A4
Followed by: step 3, step 5

3. Lyase process
Leucotriene A4 + Glutathione → Leucotriene C4
Compartment: cell
Catalyst: LTC4S
Where:
  Leucotriene C4 = leukotriene C4
Followed by: step 4

4. Transference
H2O + Leucotriene C4 → L-Glutamic acid + Leucotriene D4
Compartment: cell
Catalyst: GGTLA1 (GGT5) | GGTL4 (GGTLC2) | GGT1
Where:
  Leucotriene D4 = leukotriene D4

5. Hydrolysis
Leucotriene A4 + H2O → Leucotriene B4
Compartment: cell
Catalyst: LTA4H
Where:
  Leucotriene B4 = leukotriene B4
Followed by: step 6

6. Oxidation/reduction
O2 + Leucotriene B4 + NADPH → NADP+ + H2O + 20-OH-Leukotriene B4
Compartment: cell
Catalyst: CYP4F3 | CYP4F2
Where:
  20-OH-Leukotriene B4 = 20-hydroxy-leukotriene B4

7. Oxidation/reduction
Arachidonic acid + 2 O2 + Reduced acceptor → Acceptor + Prostaglandin G2
Compartment: cell
Catalyst: PTGS2 | PTGS1
Where:
  Reduced acceptor = hydrogen donor
Followed by: step 8

8. Oxidation/reduction
Prostaglandin G2 + Reduced acceptor → H2O + Prostaglandin H2 + Acceptor
Compartment: cell
Catalyst: PTGS1 | PTGS2
Followed by: step 14, step 15, step 11, step 9

9. Isomerization
Prostaglandin H2 → Prostaglandin D2
Compartment: cell
Catalyst: PTGDS | PGDS (HPGDS)
Followed by: step 10

10. Oxidation/reduction
Prostaglandin D2 + NADPH → NADP+ + 11-epi-Prostaglandin F2alpha
Compartment: cell
Catalyst: AKR1C3

11. Isomerization
Prostaglandin H2 → Prostaglandin E2
Compartment: cell
Catalyst: PTGES | PTGES2
Followed by: step 13, step 12

12. Oxidation/reduction
Prostaglandin E2 + NADPH → NADP+ + Prostaglandin F2
Compartment: cell
Catalyst: CBR1
Where:
  Prostaglandin F2 = prostaglandin F2alpha

13. Oxidation/reduction
NADPH + Prostaglandin E2 → Prostaglandin F2 + NADP+
Compartment: cell
Catalyst: CBR1 | CBR3

14. Isomerization
Prostaglandin H2 → Thromboxane A2
Compartment: cell
Catalyst: TBXAS1

15. Isomerization
Prostaglandin H2 → Prostaglandin I2
Compartment: cell
Catalyst: PTGIS

16. Oxidation/reduction
O2 + Arachidonic acid → 15-HPETE
Compartment: cell
Catalyst: ALOX15B | ALOX15
Where:
  15-HPETE = 15(S)-HPETE

17. Oxidation/reduction
O2 + Arachidonic acid → 12-HPETE
Compartment: cell
Catalyst: ALOX12
Where:
  12-HPETE = 12(S)-HPETE

Genes (22): AKR1C3, ALOX12, ALOX15, ALOX15B, ALOX5, CBR1, CBR3, CYP4F2, CYP4F3, GGT1, GGT5, GGTLC2, HPGDS, LTA4H, LTC4S, PTGDS, PTGES, PTGES2, PTGIS, PTGS1, PTGS2, TBXAS1

These steps make up the pathway: Prostaglandin and Leukotriene metabolism ( Prostaglandin and Leukotriene metabolism )
INOH (Pathway Commons 12) MI0036669; GO: arachidonate metabolic process (GO:0019369)